Reaction: 3'-Phosphoadenylyl sulfate + N-Acetylglucosamine polyacrylamide polymer <-> Adenosine 3',5'-bisphosphate + N-Acetylglucosamine-6-sulfate polyacrylamide polymer (SABIO-RK)
MetaNetX Reaction: MNXR131432

Homo sapiens: Sulfotransferases (EC 2.8.2), CHST4 (Q8NCG5). Source: Characterization and mutagenesis of Gal/GlcNAc-6-O-sulfotransferases (PMID 12501187).
  - N-Acetylglucosamine polyacrylamide polymer + 3'-Phosphoadenylyl sulfate => Adenosine 3',5'-bisphosphate + N-Acetylglucosamine-6-sulfate polyacrylamide polymer; activated by ATP, Mg2+; rate law Michaelis-Menten; recombinant; pH 7, 22 °C; kcat/Km(3'-Phosphoadenylyl sulfate) 1.017e+04 ± 5333 M^-1 s^-1, concentration(N-Acetylglucosamine polyacrylamide polymer) 0.0025 mg/ml, concentration(3'-Phosphoadenylyl sulfate) 1e-07 to 5e-06 M, concentration(Mg2+) 0.005 M, concentration(ATP) 0.0005 M, concentration(unknown compound) 0.005 to 0.015 mg/ml, Km(3'-Phosphoadenylyl sulfate) 4.7e-07 ± 2.4e-07 M, kcat 0.004833 ± 0.0005833 s^-1
Homo sapiens: Sulfotransferases (EC 2.8.2), CHST7 (Q9NS84). Source: Characterization and mutagenesis of Gal/GlcNAc-6-O-sulfotransferases (PMID 12501187).
  - 3'-Phosphoadenylyl sulfate + N-Acetylglucosamine polyacrylamide polymer => Adenosine 3',5'-bisphosphate + N-Acetylglucosamine-6-sulfate polyacrylamide polymer; activated by Mg2+, ATP; rate law Michaelis-Menten; recombinant; pH 7, 22 °C; concentration(3'-Phosphoadenylyl sulfate) 3e-07 to 2e-05 M, concentration(Mg2+) 0.002 M, concentration(N-Acetylglucosamine polyacrylamide polymer) 0.0025 mg/ml, kcat/Km(3'-Phosphoadenylyl sulfate) 80 ± 30 M^-1 s^-1, concentration(unknown compound) 0.005 to 0.015 mg/ml, concentration(ATP) 0.0001 M, Km(3'-Phosphoadenylyl sulfate) 1.4e-06 ± 5.2e-07 M, kcat 0.0001667 ± 5e-06 s^-1
Homo sapiens: Sulfotransferases (EC 2.8.2), CHST2 (Q9Y4C5). Source: Characterization and mutagenesis of Gal/GlcNAc-6-O-sulfotransferases (PMID 12501187).
  - 3'-Phosphoadenylyl sulfate + N-Acetylglucosamine polyacrylamide polymer => N-Acetylglucosamine-6-sulfate polyacrylamide polymer + Adenosine 3',5'-bisphosphate; activated by Mg2+, ATP; rate law Michaelis-Menten; recombinant; pH 7, 22 °C; concentration(N-Acetylglucosamine polyacrylamide polymer) 0.0025 mg/ml, kcat/Km(3'-Phosphoadenylyl sulfate) 250 ± 116.7 M^-1 s^-1, concentration(3'-Phosphoadenylyl sulfate) 5e-07 to 1.5e-05 M, kcat 0.001 ± 0.0001667 s^-1, concentration(Mg2+) 0.005 M, concentration(unknown compound) 0.005 to 0.015 mg/ml, Km(3'-Phosphoadenylyl sulfate) 3.9e-06 ± 1.61e-06 M, concentration(ATP) 0.001 M
  - 3'-Phosphoadenylyl sulfate + N-Acetylglucosamine polyacrylamide polymer => N-Acetylglucosamine-6-sulfate polyacrylamide polymer + Adenosine 3',5'-bisphosphate; activated by Mg2+, ATP